7-epi-sesquithujene synthase
EC 4.2.3.101
Class: Lyases > Carbon-oxygen lyases > Acting on phosphates
Systematic name: (2E,6E)-farnesyl-diphosphate diphosphate-lyase (7-epi-sesquithujene-forming)
Also called: TPS4-B73

[Reaction]
- (2E,6E)-farnesyl diphosphate = 7-epi-sesquithujene + diphosphate

[Reactions in KEGG]
- trans,trans-Farnesyl diphosphate <=> 7-epi-Sesquithujene + Diphosphate (R09901)

[Substrates]
- (2E,6E)-farnesyl diphosphate

[Products]
- 7-epi-sesquithujene; diphosphate

[Comment]
- The enzyme from Zea mays, variety B73, gives mainly 7-epi-sesquithujene with (S)-beta-bisabolene and traces of other sesquiterpenoids, cf. EC 4.2.3.55 (S)-beta-bisabolene synthase. It requires Mg2+ or Mn2+. The product ratio is dependent on which metal ion is present. 7-epi-Sesquithujene is an attractant for the emerald ash borer beetle.

[History]
- EC 4.2.3.101 created 2012

[References]
- Kollner TG et al. The variability of sesquiterpenes emitted from two Zea mays cultivars is controlled by allelic variation of two terpene synthase genes encoding stereoselective multiple product enzymes. Plant Cell 16:1115-31 (2004) PMID:15075399
